EC 1.14.14.172: 3,5,6-trichloropyridin-2-ol monooxygenase

Reaction catalysed:
- 3,5,6-trichloropyridin-2-ol + FADH2 + O2 = 3,6-dichloropyridine-2,5-dione + FAD + chloride + H2O + 2 H(+)
- 3,6-dichloropyridine-2,5-diol + FADH2 + O2 = 6-chloro-3-hydroxypyridine-2,5-dione + FAD + chloride + H2O + 2 H(+)
- 6-chloropyridine-2,3,5-triol + FADH2 + O2 = 3,6-dihydroxypyridine-2,5-dione + FAD + chloride + H2O + 3 H(+)
Comments:
- The enzyme, characterized from a number of bacterial species, participates in the degradation of 3,5,6-trichloropyridin-2-ol (TCP), a metabolite of the common organophosphorus insecticide chlorpyrifos.
- The enzyme is a multifunctional flavin-dependent monooxygenase that displaces three chlorine atoms by attacking three different positions in the substrate.
- Each reaction catalyzed by the enzyme displaces a single chlorine and results in formation of a dione, which must be reduced by FADH2 before the monooxygenase could catalyze the next step.
- The large amount of FADH2 that is required is generated by a dedicated flavin reductase (TcpX). cf. EC 1.14.14.173.
Class: Oxidoreductases (EC 1.-.-.-) > Acting on paired donors, with incorporation or reduction of molecular oxygen. The oxygen incorporated need not be derived from O2 (EC 1.14.-.-) > With reduced flavin or flavoprotein as one donor, and incorporation of one atom of oxygen (EC 1.14.14.-)
Rhea reactions: 3,5,6-trichloropyridin-2-ol + FADH2 + O2 = 3,6-dichloropyridine-2,5-dione + FAD + chloride + H2O + 2 H(+) (RHEA:22264); 3,6-dichloropyridine-2,5-diol + FADH2 + O2 = 6-chloro-3-hydroxypyridine-2,5-dione + FAD + chloride + H2O + 2 H(+) (RHEA:63404); 6-chloropyridine-2,3,5-triol + FADH2 + O2 = 3,6-dihydroxypyridine-2,5-dione + FAD + chloride + H2O + 3 H(+) (RHEA:63408)
Pathways recorded on its proteins:
- Aromatic compound metabolism (1)
- Xenobiotic degradation (1)

Swiss-Prot proteins (1 in 1 organisms):
- Ralstonia sp: tcpA (L7VFL7)
